COQ3 (Homo sapiens): relations recorded in Recon X
The pairs below are inferred automatically from reactions and complexes. Any citations are for those, not for the pair itself.

COQ3 catalyses a step that follows the step catalysed by COQ7 [PMID 1965190, 7380842, 10501970, 10777520, 11051212].
COQ3 catalyses a step that precedes the step catalysed by ACAA1 [PMID 1965190, 3597357, 4062874, 7380842, 10502673, 10777520 and 1 more]; ACAA2 [PMID 1965190, 3597357, 4062874, 7380842, 10502673, 10777520 and 1 more]; CFAP410 [PMID 340460, 1965190, 2115809, 2923620, 3338458, 7380842 and 9 more]; DHODH [PMID 1965190, 7380842, 9693067, 10727948, 10777520, 11051212]; ENTPD1 [PMID 1965190, 3081514, 7380842, 10777520, 11051212]; ENTPD3 [PMID 1965190, 3081514, 7380842, 10777520, 11051212]; ENTPD8 [PMID 1965190, 3081514, 7380842, 10777520, 11051212]; ETFDH [PMID 1965190, 7380842, 10444348, 10777520, 11051212, 12049629]; HADHB [PMID 1965190, 3597357, 4062874, 7380842, 10502673, 10777520 and 1 more]; LEFTY1 [PMID 1965190, 3597357, 7380842, 9214289, 10777520, 11051212]; MARK1 [PMID 340460, 1965190, 2115809, 2923620, 3338458, 7380842 and 9 more]; MYO5B [PMID 1965190, 3597357, 4062874, 7380842, 10502673, 10777520 and 1 more]; NDUFA1 [PMID 1965190, 7180843, 7380842, 10777520, 11051212, 19185523 and 1 more]; NDUFA10 [PMID 1965190, 7180843, 7380842, 10777520, 11051212, 19185523 and 1 more]; NDUFA11 [PMID 1965190, 7180843, 7380842, 10777520, 11051212, 19185523 and 1 more]; NDUFA12 [PMID 1965190, 7180843, 7380842, 10777520, 11051212, 19185523 and 1 more]; NDUFA13 [PMID 1965190, 7180843, 7380842, 10777520, 11051212, 19185523 and 1 more]; NDUFA2 [PMID 1965190, 7180843, 7380842, 10777520, 11051212, 19185523 and 1 more]; NDUFA3 [PMID 1965190, 7180843, 7380842, 10777520, 11051212, 19185523 and 1 more]; NDUFA4 [PMID 1965190, 7180843, 7380842, 10777520, 11051212, 19185523 and 1 more]; NDUFA5 [PMID 1965190, 7180843, 7380842, 10777520, 11051212, 19185523 and 1 more]; NDUFA6 [PMID 1965190, 7180843, 7380842, 10777520, 11051212, 19185523 and 1 more]; NDUFA7 [PMID 1965190, 7180843, 7380842, 10777520, 11051212, 19185523 and 1 more]; NDUFA8 [PMID 1965190, 7180843, 7380842, 10777520, 11051212, 19185523 and 1 more]; NDUFA9 [PMID 1965190, 7180843, 7380842, 10777520, 11051212, 19185523 and 1 more].
COQ3 catalyses a step that precedes the step catalysed by NDUFAB1 [PMID 1965190, 7180843, 7380842, 10777520, 11051212, 19185523 and 1 more]; NDUFB1 [PMID 1965190, 7180843, 7380842, 10777520, 11051212, 19185523 and 1 more]; NDUFB10 [PMID 1965190, 7180843, 7380842, 10777520, 11051212, 19185523 and 1 more]; NDUFB2 [PMID 1965190, 7180843, 7380842, 10777520, 11051212, 19185523 and 1 more]; NDUFB3 [PMID 1965190, 7180843, 7380842, 10777520, 11051212, 19185523 and 1 more]; NDUFB4 [PMID 1965190, 7180843, 7380842, 10777520, 11051212, 19185523 and 1 more]; NDUFB5 [PMID 1965190, 7180843, 7380842, 10777520, 11051212, 19185523 and 1 more]; NDUFB6 [PMID 1965190, 7180843, 7380842, 10777520, 11051212, 19185523 and 1 more]; NDUFB7 [PMID 1965190, 7180843, 7380842, 10777520, 11051212, 19185523 and 1 more]; NDUFB8 [PMID 1965190, 7180843, 7380842, 10777520, 11051212, 19185523 and 1 more]; NDUFB9 [PMID 1965190, 7180843, 7380842, 10777520, 11051212, 19185523 and 1 more]; NDUFC1 [PMID 1965190, 7180843, 7380842, 10777520, 11051212, 19185523 and 1 more]; NDUFC2 [PMID 1965190, 7180843, 7380842, 10777520, 11051212, 19185523 and 1 more]; NDUFS1 [PMID 1965190, 7180843, 7380842, 10777520, 11051212, 19185523 and 1 more]; NDUFS2 [PMID 1965190, 7180843, 7380842, 10777520, 11051212, 19185523 and 1 more]; NDUFS3 [PMID 1965190, 7180843, 7380842, 10777520, 11051212, 19185523 and 1 more]; NDUFS4 [PMID 1965190, 7180843, 7380842, 10777520, 11051212, 19185523 and 1 more]; NDUFS5 [PMID 1965190, 7180843, 7380842, 10777520, 11051212, 19185523 and 1 more]; NDUFS6 [PMID 1965190, 7180843, 7380842, 10777520, 11051212, 19185523 and 1 more]; NDUFS7 [PMID 1965190, 7180843, 7380842, 10777520, 11051212, 19185523 and 1 more]; NDUFS8 [PMID 1965190, 7180843, 7380842, 10777520, 11051212, 19185523 and 1 more]; NDUFV1 [PMID 1965190, 7180843, 7380842, 10777520, 11051212, 19185523 and 1 more]; NDUFV2 [PMID 1965190, 7180843, 7380842, 10777520, 11051212, 19185523 and 1 more]; NDUFV3 [PMID 1965190, 7180843, 7380842, 10777520, 11051212, 19185523 and 1 more]; PFKL [PMID 340460, 1965190, 2115809, 2923620, 3338458, 7380842 and 9 more].
COQ3 catalyses a step that precedes the step catalysed by PFKM [PMID 340460, 1965190, 2115809, 2923620, 3338458, 7380842 and 9 more]; PFKP [PMID 340460, 1965190, 2115809, 2923620, 3338458, 7380842 and 9 more]; PYCR1 [PMID 1965190, 3597357, 7380842, 9214289, 10777520, 11051212]; PYCR2 [PMID 1965190, 3597357, 7380842, 9214289, 10777520, 11051212]; PYCR3 [PMID 1965190, 3597357, 7380842, 9214289, 10777520, 11051212]; TUSC3 [PMID 1965190, 7180843, 7380842, 10777520, 11051212, 19185523 and 1 more].
COQ3 controls consumption of 3-decaprenyl-4,5-dihydroxybenzoic acid [PMID 1965190, 7380842, 10777520]; 3-demethylubiquinone-10 [PMID 1965190, 7380842, 10777520, 11051212]; S-adenosyl-L-methionine [PMID 1965190, 7380842, 10777520, 11051212].
COQ3 controls production of 3-decaprenyl-4-hydroxy-5-methoxybenzoic acid [PMID 1965190, 7380842, 10777520]; S-adenosyl-L-homocysteine [PMID 1965190, 7380842, 10777520, 11051212]; coenzyme Q10 [PMID 1965190, 7380842, 10777520, 11051212].